Pathway figure: Geographical and ethnic distribution of single nucleotide polymorphisms within genes of the folate/homocysteine pathway metabolism
Paper: Geographical and ethnic distribution of single nucleotide polymorphisms within genes of the folate/homocysteine pathway metabolism. Aristea Binia, et al. Genes Nutr. 2014 Sep;9(5):421. PMC4172644, F1
Text mining of the figure suggests these Homo sapiens genes: FOLH1, MTRR, MTR, MTHFD1, BHMT, MTHFR, TCN2, VIT, CBS, SLC19A1

Caption: Metabolic cycle of homocysteine, the seven enzymes carrying the functional SNPs analyzed in the study are shown in red (SAM S-Adenosyl methionine, SAH S-Adenosyl-l-homocysteine, BHMT Betaine-homocysteine S-methyltransferase, CBS Cystathionine beta synthase, FOLH1 Folate hydrolase, MTHFD1 Methylenetetrahydrofolate dehydrogenase 1, MTHFR Methylenetetrahydrofolate reductase, MTRR Methionine synthase reductase, MTR Methionine synthase, SLC19A1 Solute carrier family 19, TCN2 Transcobalamin II)
